EC 3.4.24.77: snapalysin (BRENDA)
Reaction: hydrolyses proteins with a preference for Tyr or Phe in the P1' position. Has no action on amino-acid p-nitroanilides
Class: Hydrolases > Acting on peptide bonds (peptidases) > Metalloendopeptidases
Synonyms: small neutral protease, SnpA gene product, proteinase, metallo-, acidolysin, ATNase, gene AFG3 metalloproteinase, metalloendopeptidase, metalloendoprotease, metalloprotease, metalloproteinase, N-(2,4)-dinitrophenylpeptidase, ScNP, Extracellular metalloprotease, Snapalysin, SSMP, extracellular metalloendopeptidase, thermophilic protease, extracellular proteinase

Protein in Streptomyces septatus: studied in [Hatanaka 2005]
Reaction and mechanism in Streptomyces septatus: hydrolyses proteins with a preference for Tyr or Phe in the P1' position. Has no action on amino-acid p-nitroanilides (the enzyme prefers Phe and Tyr at the P1' position, a hydrophobic or basic residue at the P2' position, and a basic or small residue at the P3' position) [Hatanaka 2005]
Substrates and products in Streptomyces septatus: N-[2-(N-methylamino)benzoyl]-2,3-diaminopropionic acid-Gly-Ala-Asp-Phe-Ala-Phe-Pro-Lys(2,4-dinitrophenyl)-D-Arg-D-Arg + H2O -> ? [Hatanaka 2005]; N-[2-(N-methylamino)benzoyl]-2,3-diaminopropionic acid-Gly-Ala-Ile-Phe-Ala-Phe-Pro-Lys(2,4-dinitrophenyl)-D-Arg-D-Arg + H2O -> ? [Hatanaka 2005]; N-[2-(N-methylamino)benzoyl]-2,3-diaminopropionic acid-Gly-Ala-Lys-Phe-Ala-Phe-Pro-Lys(2,4-dinitrophenyl)-D-Arg-D-Arg + H2O -> ? [Hatanaka 2005]; N-[2-(N-methylamino)benzoyl]-2,3-diaminopropionic acid-Gly-Ala-Pro-Phe-Ala-Phe-Pro-Lys(2,4-dinitrophenyl)-D-Arg-D-Arg + H2O -> ? [Hatanaka 2005]; N-[2-(N-methylamino)benzoyl]-2,3-diaminopropionic acid-Gly-Ala-Tyr-Phe-Ala-Phe-Pro-Lys(2,4-dinitrophenyl)-D-Arg-D-Arg + H2O -> ? [Hatanaka 2005]; N-[2-(N-methylamino)benzoyl]-2,3-diaminopropionic acid-Gly-Arg-Asp-Phe-Ala-Phe-Pro-Lys(2,4-dinitrophenyl)-D-Arg-D-Arg + H2O -> ? [Hatanaka 2005]; N-[2-(N-methylamino)benzoyl]-2,3-diaminopropionic acid-Gly-Arg-Ile-Phe-Ala-Phe-Pro-Lys(2,4-dinitrophenyl)-D-Arg-D-Arg + H2O -> ? [Hatanaka 2005]; N-[2-(N-methylamino)benzoyl]-2,3-diaminopropionic acid-Gly-Arg-Lys-Phe-Ala-Phe-Pro-Lys(2,4-dinitrophenyl)-D-Arg-D-Arg + H2O -> ? [Hatanaka 2005]; N-[2-(N-methylamino)benzoyl]-2,3-diaminopropionic acid-Gly-Arg-Pro-Phe-Ala-Phe-Pro-Lys(2,4-dinitrophenyl)-D-Arg-D-Arg + H2O -> ? [Hatanaka 2005]; N-[2-(N-methylamino)benzoyl]-2,3-diaminopropionic acid-Gly-Arg-Tyr-Phe-Ala-Phe-Pro-Lys(2,4-dinitrophenyl)-D-Arg-D-Arg + H2O -> ? [Hatanaka 2005]; N-[2-(N-methylamino)benzoyl]-2,3-diaminopropionic acid-Gly-Glu-Asp-Phe-Ala-Phe-Pro-Lys(2,4-dinitrophenyl)-D-Arg-D-Arg + H2O -> ? [Hatanaka 2005]; N-[2-(N-methylamino)benzoyl]-2,3-diaminopropionic acid-Gly-Glu-Ile-Phe-Ala-Phe-Pro-Lys(2,4-dinitrophenyl)-D-Arg-D-Arg + H2O -> ? [Hatanaka 2005]; N-[2-(N-methylamino)benzoyl]-2,3-diaminopropionic acid-Gly-Glu-Lys-Phe-Ala-Phe-Pro-Lys(2,4-dinitrophenyl)-D-Arg-D-Arg + H2O -> ? [Hatanaka 2005]; N-[2-(N-methylamino)benzoyl]-2,3-diaminopropionic acid-Gly-Glu-Pro-Phe-Ala-Phe-Pro-Lys(2,4-dinitrophenyl)-D-Arg-D-Arg + H2O -> ? [Hatanaka 2005]; N-[2-(N-methylamino)benzoyl]-2,3-diaminopropionic acid-Gly-Glu-Tyr-Phe-Ala-Phe-Pro-Lys(2,4-dinitrophenyl)-D-Arg-D-Arg + H2O -> ? [Hatanaka 2005]; N-[2-(N-methylamino)benzoyl]-2,3-diaminopropionic acid-Gly-Phe-Asp-Phe-Ala-Phe-Pro-Lys(2,4-dinitrophenyl)-D-Arg-D-Arg + H2O -> ? [Hatanaka 2005]; N-[2-(N-methylamino)benzoyl]-2,3-diaminopropionic acid-Gly-Phe-Ile-Phe-Ala-Phe-Pro-Lys(2,4-dinitrophenyl)-D-Arg-D-Arg + H2O -> ? [Hatanaka 2005]
Substrates and products in Streptomyces septatus: N-[2-(N-methylamino)benzoyl]-2,3-diaminopropionic acid-Gly-Phe-Lys-Phe-Ala-Phe-Pro-Lys(2,4-dinitrophenyl)-D-Arg-D-Arg + H2O -> ? [Hatanaka 2005]; N-[2-(N-methylamino)benzoyl]-2,3-diaminopropionic acid-Gly-Phe-Pro-Phe-Ala-Phe-Pro-Lys(2,4-dinitrophenyl)-D-Arg-D-Arg + H2O -> ? [Hatanaka 2005]; N-[2-(N-methylamino)benzoyl]-2,3-diaminopropionic acid-Gly-Phe-Tyr-Phe-Ala-Phe-Pro-Lys(2,4-dinitrophenyl)-D-Arg-D-Arg + H2O -> ? [Hatanaka 2005]; N-[2-(N-methylamino)benzoyl]-2,3-diaminopropionic acid-Gly-Val-Asp-Phe-Ala-Phe-Pro-Lys(2,4-dinitrophenyl)-D-Arg-D-Arg + H2O -> ? [Hatanaka 2005]; N-[2-(N-methylamino)benzoyl]-2,3-diaminopropionic acid-Gly-Val-Ile-Phe-Ala-Phe-Pro-Lys(2,4-dinitrophenyl)-D-Arg-D-Arg + H2O -> ? [Hatanaka 2005]; N-[2-(N-methylamino)benzoyl]-2,3-diaminopropionic acid-Gly-Val-Lys-Phe-Ala-Phe-Pro-Lys(2,4-dinitrophenyl)-D-Arg-D-Arg + H2O -> ? [Hatanaka 2005]; N-[2-(N-methylamino)benzoyl]-2,3-diaminopropionic acid-Gly-Val-Pro-Phe-Ala-Phe-Pro-Lys(2,4-dinitrophenyl)-D-Arg-D-Arg + H2O -> ? [Hatanaka 2005]; N-[2-(N-methylamino)benzoyl]-2,3-diaminopropionic acid-Gly-Val-Tyr-Phe-Ala-Phe-Pro-Lys(2,4-dinitrophenyl)-D-Arg-D-Arg + H2O -> ? [Hatanaka 2005]; resolufin-labeled casein + H2O -> resolufin + casein [Hatanaka 2005]
Metals and ions in Streptomyces septatus: Zn2+ [Hatanaka 2005]
Inhibitors (-) in Streptomyces septatus: antipain dihydrochloride (0.074 mM, 94.9% residual proteolytic activity) [Hatanaka 2005]; Ca2+ (more than 2 mM) [Hatanaka 2005]; chymostatin (0.1 mM, 91.7% residual proteolytic activity) [Hatanaka 2005]; EDTA (1.3 mM, no residual proteolytic activity) [Hatanaka 2005]; FeSO4 (2 mM, activity decreases to less than 20% of the maximum) [Hatanaka 2005]; N-[(2S,3R)-3-amino-2-hydroxy-4-phenylbutanoyl]leucine (0.13 mM, 96.1% residual proteolytic activity) [Hatanaka 2005]; NiSO4 (2 mM, activity decreases to less than 20% of the maximum) [Hatanaka 2005]; pefabloc (1 mM, 82.3% residual proteolytic activity) [Hatanaka 2005]; phosphoramidon (0.6 mM, no residual proteolytic activity) [Hatanaka 2005]; ZnSO4 (2 mM, activity decreases to less than 20% of the maximum) [Hatanaka 2005]
KM in Streptomyces septatus: 0.005 mM for N-[2-(N-methylamino)benzoyl]-2,3-diaminopropionic acid-Gly-Phe-Pro-Phe-Ala-Phe-Pro-Lys(2,4-dinitrophenyl)-D-Arg-D-Arg [Hatanaka 2005]; 0.005 mM for N-[2-(N-methylamino)benzoyl]-2,3-diaminopropionic acid-Gly-Phe-Tyr-Phe-Ala-Phe-Pro-Lys(2,4-dinitrophenyl)-D-Arg-D-Arg [Hatanaka 2005]; 0.005 mM for N-[2-(N-methylamino)benzoyl]-2,3-diaminopropionic acid-Gly-Phe-Lys-Phe-Ala-Phe-Pro-Lys(2,4-dinitrophenyl)-D-Arg-D-Arg [Hatanaka 2005]; 0.005 mM for N-[2-(N-methylamino)benzoyl]-2,3-diaminopropionic acid-Gly-Phe-Ile-Phe-Ala-Phe-Pro-Lys(2,4-dinitrophenyl)-D-Arg-D-Arg [Hatanaka 2005]; 0.005 mM for N-[2-(N-methylamino)benzoyl]-2,3-diaminopropionic acid-Gly-Phe-Asp-Phe-Ala-Phe-Pro-Lys(2,4-dinitrophenyl)-D-Arg-D-Arg [Hatanaka 2005]; 0.005 mM for N-[2-(N-methylamino)benzoyl]-2,3-diaminopropionic acid-Gly-Ala-Pro-Phe-Ala-Phe-Pro-Lys(2,4-dinitrophenyl)-D-Arg-D-Arg [Hatanaka 2005]; 0.005 mM for N-[2-(N-methylamino)benzoyl]-2,3-diaminopropionic acid-Gly-Ala-Tyr-Phe-Ala-Phe-Pro-Lys(2,4-dinitrophenyl)-D-Arg-D-Arg [Hatanaka 2005]; 0.005 mM for N-[2-(N-methylamino)benzoyl]-2,3-diaminopropionic acid-Gly-Ala-Lys-Phe-Ala-Phe-Pro-Lys(2,4-dinitrophenyl)-D-Arg-D-Arg [Hatanaka 2005]; 0.005 mM for N-[2-(N-methylamino)benzoyl]-2,3-diaminopropionic acid-Gly-Ala-Ile-Phe-Ala-Phe-Pro-Lys(2,4-dinitrophenyl)-D-Arg-D-Arg [Hatanaka 2005]; 0.005 mM for N-[2-(N-methylamino)benzoyl]-2,3-diaminopropionic acid-Gly-Ala-Asp-Phe-Ala-Phe-Pro-Lys(2,4-dinitrophenyl)-D-Arg-D-Arg [Hatanaka 2005]; 0.005 mM for N-[2-(N-methylamino)benzoyl]-2,3-diaminopropionic acid-Gly-Val-Pro-Phe-Ala-Phe-Pro-Lys(2,4-dinitrophenyl)-D-Arg-D-Arg [Hatanaka 2005]; 0.005 mM for N-[2-(N-methylamino)benzoyl]-2,3-diaminopropionic acid-Gly-Val-Tyr-Phe-Ala-Phe-Pro-Lys(2,4-dinitrophenyl)-D-Arg-D-Arg [Hatanaka 2005]; 0.005 mM for N-[2-(N-methylamino)benzoyl]-2,3-diaminopropionic acid-Gly-Val-Lys-Phe-Ala-Phe-Pro-Lys(2,4-dinitrophenyl)-D-Arg-D-Arg [Hatanaka 2005]; 0.005 mM for N-[2-(N-methylamino)benzoyl]-2,3-diaminopropionic acid-Gly-Val-Ile-Phe-Ala-Phe-Pro-Lys(2,4-dinitrophenyl)-D-Arg-D-Arg [Hatanaka 2005]; 0.005 mM for N-[2-(N-methylamino)benzoyl]-2,3-diaminopropionic acid-Gly-Val-Asp-Phe-Ala-Phe-Pro-Lys(2,4-dinitrophenyl)-D-Arg-D-Arg [Hatanaka 2005]; 0.005 mM for N-[2-(N-methylamino)benzoyl]-2,3-diaminopropionic acid-Gly-Glu-Pro-Phe-Ala-Phe-Pro-Lys(2,4-dinitrophenyl)-D-Arg-D-Arg [Hatanaka 2005]; 0.005 mM for N-[2-(N-methylamino)benzoyl]-2,3-diaminopropionic acid-Gly-Glu-Tyr-Phe-Ala-Phe-Pro-Lys(2,4-dinitrophenyl)-D-Arg-D-Arg [Hatanaka 2005]
KM in Streptomyces septatus: 0.005 mM for N-[2-(N-methylamino)benzoyl]-2,3-diaminopropionic acid-Gly-Glu-Lys-Phe-Ala-Phe-Pro-Lys(2,4-dinitrophenyl)-D-Arg-D-Arg [Hatanaka 2005]; 0.005 mM for N-[2-(N-methylamino)benzoyl]-2,3-diaminopropionic acid-Gly-Glu-Ile-Phe-Ala-Phe-Pro-Lys(2,4-dinitrophenyl)-D-Arg-D-Arg [Hatanaka 2005]; 0.005 mM for N-[2-(N-methylamino)benzoyl]-2,3-diaminopropionic acid-Gly-Glu-Asp-Phe-Ala-Phe-Pro-Lys(2,4-dinitrophenyl)-D-Arg-D-Arg [Hatanaka 2005]; 0.005 mM for N-[2-(N-methylamino)benzoyl]-2,3-diaminopropionic acid-Gly-Arg-Pro-Phe-Ala-Phe-Pro-Lys(2,4-dinitrophenyl)-D-Arg-D-Arg [Hatanaka 2005]; 0.005 mM for N-[2-(N-methylamino)benzoyl]-2,3-diaminopropionic acid-Gly-Arg-Tyr-Phe-Ala-Phe-Pro-Lys(2,4-dinitrophenyl)-D-Arg-D-Arg [Hatanaka 2005]; 0.005 mM for N-[2-(N-methylamino)benzoyl]-2,3-diaminopropionic acid-Gly-Arg-Lys-Phe-Ala-Phe-Pro-Lys(2,4-dinitrophenyl)-D-Arg-D-Arg [Hatanaka 2005]; 0.005 mM for N-[2-(N-methylamino)benzoyl]-2,3-diaminopropionic acid-Gly-Arg-Ile-Phe-Ala-Phe-Pro-Lys(2,4-dinitrophenyl)-D-Arg-D-Arg [Hatanaka 2005]; 0.005 mM for N-[2-(N-methylamino)benzoyl]-2,3-diaminopropionic acid-Gly-Arg-Asp-Phe-Ala-Phe-Pro-Lys(2,4-dinitrophenyl)-D-Arg-D-Arg [Hatanaka 2005]
kcat in Streptomyces septatus: 5 s-1 for N-[2-(N-methylamino)benzoyl]-2,3-diaminopropionic acid-Gly-Phe-Pro-Phe-Ala-Phe-Pro-Lys(2,4-dinitrophenyl)-D-Arg-D-Arg [Hatanaka 2005]; 5 s-1 for N-[2-(N-methylamino)benzoyl]-2,3-diaminopropionic acid-Gly-Phe-Tyr-Phe-Ala-Phe-Pro-Lys(2,4-dinitrophenyl)-D-Arg-D-Arg [Hatanaka 2005]; 5 s-1 for N-[2-(N-methylamino)benzoyl]-2,3-diaminopropionic acid-Gly-Phe-Lys-Phe-Ala-Phe-Pro-Lys(2,4-dinitrophenyl)-D-Arg-D-Arg [Hatanaka 2005]; 5 s-1 for N-[2-(N-methylamino)benzoyl]-2,3-diaminopropionic acid-Gly-Phe-Ile-Phe-Ala-Phe-Pro-Lys(2,4-dinitrophenyl)-D-Arg-D-Arg [Hatanaka 2005]; 5 s-1 for N-[2-(N-methylamino)benzoyl]-2,3-diaminopropionic acid-Gly-Phe-Asp-Phe-Ala-Phe-Pro-Lys(2,4-dinitrophenyl)-D-Arg-D-Arg [Hatanaka 2005]; 5 s-1 for N-[2-(N-methylamino)benzoyl]-2,3-diaminopropionic acid-Gly-Ala-Pro-Phe-Ala-Phe-Pro-Lys(2,4-dinitrophenyl)-D-Arg-D-Arg [Hatanaka 2005]; 5 s-1 for N-[2-(N-methylamino)benzoyl]-2,3-diaminopropionic acid-Gly-Ala-Tyr-Phe-Ala-Phe-Pro-Lys(2,4-dinitrophenyl)-D-Arg-D-Arg [Hatanaka 2005]; 5 s-1 for N-[2-(N-methylamino)benzoyl]-2,3-diaminopropionic acid-Gly-Ala-Lys-Phe-Ala-Phe-Pro-Lys(2,4-dinitrophenyl)-D-Arg-D-Arg [Hatanaka 2005]; 5 s-1 for N-[2-(N-methylamino)benzoyl]-2,3-diaminopropionic acid-Gly-Ala-Ile-Phe-Ala-Phe-Pro-Lys(2,4-dinitrophenyl)-D-Arg-D-Arg [Hatanaka 2005]; 5 s-1 for N-[2-(N-methylamino)benzoyl]-2,3-diaminopropionic acid-Gly-Ala-Asp-Phe-Ala-Phe-Pro-Lys(2,4-dinitrophenyl)-D-Arg-D-Arg [Hatanaka 2005]; 5 s-1 for N-[2-(N-methylamino)benzoyl]-2,3-diaminopropionic acid-Gly-Val-Pro-Phe-Ala-Phe-Pro-Lys(2,4-dinitrophenyl)-D-Arg-D-Arg [Hatanaka 2005]; 5 s-1 for N-[2-(N-methylamino)benzoyl]-2,3-diaminopropionic acid-Gly-Val-Tyr-Phe-Ala-Phe-Pro-Lys(2,4-dinitrophenyl)-D-Arg-D-Arg [Hatanaka 2005]; 5 s-1 for N-[2-(N-methylamino)benzoyl]-2,3-diaminopropionic acid-Gly-Val-Lys-Phe-Ala-Phe-Pro-Lys(2,4-dinitrophenyl)-D-Arg-D-Arg [Hatanaka 2005]; 5 s-1 for N-[2-(N-methylamino)benzoyl]-2,3-diaminopropionic acid-Gly-Val-Ile-Phe-Ala-Phe-Pro-Lys(2,4-dinitrophenyl)-D-Arg-D-Arg [Hatanaka 2005]; 5 s-1 for N-[2-(N-methylamino)benzoyl]-2,3-diaminopropionic acid-Gly-Val-Asp-Phe-Ala-Phe-Pro-Lys(2,4-dinitrophenyl)-D-Arg-D-Arg [Hatanaka 2005]; 5 s-1 for N-[2-(N-methylamino)benzoyl]-2,3-diaminopropionic acid-Gly-Glu-Pro-Phe-Ala-Phe-Pro-Lys(2,4-dinitrophenyl)-D-Arg-D-Arg [Hatanaka 2005]; 5 s-1 for N-[2-(N-methylamino)benzoyl]-2,3-diaminopropionic acid-Gly-Glu-Tyr-Phe-Ala-Phe-Pro-Lys(2,4-dinitrophenyl)-D-Arg-D-Arg [Hatanaka 2005]; 5 s-1 for N-[2-(N-methylamino)benzoyl]-2,3-diaminopropionic acid-Gly-Glu-Lys-Phe-Ala-Phe-Pro-Lys(2,4-dinitrophenyl)-D-Arg-D-Arg [Hatanaka 2005]
kcat in Streptomyces septatus: 5 s-1 for N-[2-(N-methylamino)benzoyl]-2,3-diaminopropionic acid-Gly-Glu-Ile-Phe-Ala-Phe-Pro-Lys(2,4-dinitrophenyl)-D-Arg-D-Arg [Hatanaka 2005]; 5 s-1 for N-[2-(N-methylamino)benzoyl]-2,3-diaminopropionic acid-Gly-Glu-Asp-Phe-Ala-Phe-Pro-Lys(2,4-dinitrophenyl)-D-Arg-D-Arg [Hatanaka 2005]; 5 s-1 for N-[2-(N-methylamino)benzoyl]-2,3-diaminopropionic acid-Gly-Arg-Pro-Phe-Ala-Phe-Pro-Lys(2,4-dinitrophenyl)-D-Arg-D-Arg [Hatanaka 2005]; 5 s-1 for N-[2-(N-methylamino)benzoyl]-2,3-diaminopropionic acid-Gly-Arg-Tyr-Phe-Ala-Phe-Pro-Lys(2,4-dinitrophenyl)-D-Arg-D-Arg [Hatanaka 2005]; 5 s-1 for N-[2-(N-methylamino)benzoyl]-2,3-diaminopropionic acid-Gly-Arg-Lys-Phe-Ala-Phe-Pro-Lys(2,4-dinitrophenyl)-D-Arg-D-Arg [Hatanaka 2005]; 5 s-1 for N-[2-(N-methylamino)benzoyl]-2,3-diaminopropionic acid-Gly-Arg-Ile-Phe-Ala-Phe-Pro-Lys(2,4-dinitrophenyl)-D-Arg-D-Arg [Hatanaka 2005]; 5 s-1 for N-[2-(N-methylamino)benzoyl]-2,3-diaminopropionic acid-Gly-Arg-Asp-Phe-Ala-Phe-Pro-Lys(2,4-dinitrophenyl)-D-Arg-D-Arg [Hatanaka 2005]
Specific activity in Streptomyces septatus: 1.25 µmol/min/mg (supernatant) [Hatanaka 2005]; 2.81 µmol/min/mg (after 2.2fold purification) [Hatanaka 2005]
Subunits in Streptomyces septatus: monomer (Superdex 200 10/300 GL gel filtration) [Hatanaka 2005]
Molecular weight in Streptomyces septatus: 34060 Da (calculated mass of the mature enzyme) [Hatanaka 2005]; 35000 Da (SDS-PAGE) [Hatanaka 2005]; 40000 Da (Superdex 200 10/300 GL gel filtration) [Hatanaka 2005]
pH optimum in Streptomyces septatus: 6 [Hatanaka 2005]
Temperature optimum in Streptomyces septatus: 37 °C [Hatanaka 2005]
Temperature range in Streptomyces septatus: 15-80 °C [Hatanaka 2005]
Thermal stability in Streptomyces septatus: 15-80 °C (calcium ion increases the activity by about 10% at the optimum temperature) [Hatanaka 2005]
Purification in Streptomyces septatus: dialysis against 25 mM Tris-HCl, Vivapure-Q spin column chromatography and bio-scale CHT2-I hydroxyapatite column chromatography [Hatanaka 2005]
Names used in Streptomyces septatus: metalloendopeptidase [Hatanaka 2005]; SSMP [Hatanaka 2005]

Protein in Streptomyces rimosus: studied in [Vitale 2006]
Substrates and products in Streptomyces rimosus: Arg-Gly-Phe-Phe + H2O -> Arg-Gly + Phe-Phe [Vitale 2006]; Arg-Gly-Pro-Phe-Pro-Ile + H2O -> Arg-Gly-Pro + Phe-Pro-Ile [Vitale 2006]; Arg-Pro-Pro-Gly-Phe-Ser-Pro + H2O -> Arg-Pro-Pro-Gly + Phe-Ser-Pro [Vitale 2006]; Arg-Pro-Pro-Gly-Phe-Ser-Pro-Phe-Arg + H2O -> Arg-Pro-Pro-Gly-Phe-Ser-Pro + Phe-Arg [Vitale 2006]; Azocoll + H2O -> ? [Vitale 2006]; Bovine serum albumin + H2O -> ? [Vitale 2006]; casein + H2O -> ? [Vitale 2006]; furylacryloyl-Met-Leu-Phe-Lys + H2O -> furylacryloyl-Met-Leu + Phe-Lys [Vitale 2006]; Gelatin + H2O -> ? [Vitale 2006]; Glucagon + H2O -> ? [Vitale 2006]; Gly-Gly-Phe-Leu + H2O -> Gly-Gly + Phe-Leu [Vitale 2006]; Insulin B-chain + H2O -> ? [Vitale 2006]; Leu-Trp-Met-Arg-Phe + H2O -> Leu-Trp + Met-Arg-Phe [Vitale 2006]; Leu-Trp-Met-Arg-Phe-Ala + H2O -> Leu-Trp + Met-Arg + Phe-Ala [Vitale 2006]; Met-Arg-Phe-Ala + H2O -> Met-Arg + Phe-Ala [Vitale 2006]; Met-Gly-Trp-Met-Asp-Phe-NH2 + H2O -> Met-Gly-Trp-Met-Asp + Phe-NH2 [Vitale 2006]; Phe-Phe-Phe-Phe + H2O -> Phe-Phe + Phe-Phe [Vitale 2006]; Tyr-Gly-Gly-Phe-Leu + H2O -> Tyr-Gly-Gly + Phe-Leu [Vitale 2006]; Tyr-Gly-Gly-Phe-Met + H2O -> Tyr-Gly-Gly + Phe-Met [Vitale 2006]; Tyr-Pro-Phe-Pro + H2O -> Tyr-Pro + Phe-Pro [Vitale 2006]
Metals and ions in Streptomyces rimosus: Ca2+ (0.1-1 mM, up to 3 old increase of activity) [Vitale 2006]; Co2+ (0.1-1 mM, up to 3fold increase of activity) [Vitale 2006]; Mn2+ (0.1-1 mM, up to 3fold increase of activity) [Vitale 2006]; Zn2+ (0.001 mM) [Vitale 2006]
Inhibitors (-) in Streptomyces rimosus: 1,10-phenanthroline (1 mM, complete inhibition) [Vitale 2006]; EDTA (1 mM, complete inhibition) [Vitale 2006]; no inhibitory effect of phenyl-methyl-sulfonyl-fluoride and p-chlormercuribenzoate [Vitale 2006]; N-bromosuccinimide (1 mM, 97% inhibition) [Vitale 2006]; thiorphan (0.001 mM and 0.0001 mM, 35% and 47% inhibition, respectively) [Vitale 2006]; Zn2+ (0.01 mM) [Vitale 2006]
Specific activity in Streptomyces rimosus: no degradation of Bz-L-Arg-2-naphthylamide, Bz-L-Tyr-2-naphthylamide, fyrylacryloyl-Gly-Leu-NH2, Z-Gly-Gly-Leu-p-nitroanilide [Vitale 2006]; 4.6 µmol/min/mg (Suc-Ala-Ala-Phe-p-nitroanilide as substrate) [Vitale 2006]; 5.3 µmol/min/mg (bovine serum albumin as substrate) [Vitale 2006]; 5.7 µmol/min/mg (Gly-Gly-Gly-Phe-2-naphthylamide as substrate) [Vitale 2006]; 6.4 µmol/min/mg (beta-lactoglobulin as substrate) [Vitale 2006]; 30.4 µmol/min/mg (casein as substrate) [Vitale 2006]; 33.3 µmol/min/mg (gelatin as substrate) [Vitale 2006]
Molecular weight in Streptomyces rimosus: 15000 Da (SDS-PAGE) [Vitale 2006]; 16000 Da (SDS-PAGE) [Vitale 2006]
pH optimum in Streptomyces rimosus: 7.5 [Vitale 2006]
pH range in Streptomyces rimosus: 7.4-7.9 [Vitale 2006]
Temperature optimum in Streptomyces rimosus: 40 °C [Vitale 2006]
pI in Streptomyces rimosus: 9.5 [Vitale 2006]
Thermal stability in Streptomyces rimosus: 30 °C (during 30 min of various temperatures the enzyme is stable until 30°C, but progressively lost its activity at higher temperature) [Vitale 2006]
Purification in Streptomyces rimosus: gel filtration and ion exchange chromatography [Vitale 2006]
Names used in Streptomyces rimosus: extracellular metalloendopeptidase [Vitale 2006]

Protein in Streptomyces caespitosus: studied in [Kurisu 1997a, Butler 1998, Kurisu 2000, Kurisu 1997b, Lampel 1992, Harada 1991]
Substrates and products in Streptomyces caespitosus: Insulin B-chain + H2O -> ? (high specificity for aromatic residues such as Phe and Tyr) [Kurisu 1997a]; no hydrolysis of N-benzyloxycarbonyl-Gly-Tyr [Kurisu 1997b]; N-benzyloxycarbonyl-Glu-Phe + H2O -> N-benzyloxycarbonyl-Glu + Phe [Kurisu 1997b]; N-benzyloxycarbonyl-Gly-Phe + H2O -> N-benzyloxycarbonyl-Gly + Phe [Kurisu 1997b]
Metals and ions in Streptomyces caespitosus: Zn2+ (zinc metalloendoprotease) [Kurisu 1997a]; Zn2+ [Butler 1998]
Inhibitors (-) in Streptomyces caespitosus: 1,10-phenanthroline [Kurisu 1997a, Butler 1998]; EDTA [Kurisu 1997a]
Subunits in Streptomyces caespitosus: monomer (1 * 15000) [Kurisu 1997a]
Molecular weight in Streptomyces caespitosus: 15000 Da [Kurisu 1997a]
pH optimum in Streptomyces caespitosus: 6 [Kurisu 1997a]
Temperature optimum in Streptomyces caespitosus: 50 °C [Kurisu 1997a]
Thermal stability in Streptomyces caespitosus: Ca2+ plays an essential role in thermostability, but is not directly involved in the catalytic activity [Kurisu 1997b]
Crystal structure in Streptomyces caespitosus: crystal structure at 1 A resolution [Kurisu 2000]; crystal structure at 1.6 A resolution [Kurisu 1997b]

Protein in Streptomyces sp.: studied in [De Azeredo 2004]
Substrates and products in Streptomyces sp.: azocasein + H2O -> ? [De Azeredo 2004]
Metals and ions in Streptomyces sp.: Ba2+ (10 mM, 1.37fold activity enhancement after 1 h at 55°C) [De Azeredo 2004]; Ca2+ (10 mM, 1.24fold activity enhancement after 1 h at 55°C) [De Azeredo 2004]
Inhibitors (-) in Streptomyces sp.: Cu2+ (10 mM, 46% inhibition) [De Azeredo 2004]; EDTA (10 mM, 74% inhibition) [De Azeredo 2004]; Phenanthroline [De Azeredo 2004]; phenyl-methyl-sulfonyl-fluoride [De Azeredo 2004]
pH optimum in Streptomyces sp.: 6 [De Azeredo 2004]
pH range in Streptomyces sp.: 5-8 [De Azeredo 2004]
Temperature range in Streptomyces sp.: 55-70 °C [De Azeredo 2004]
Thermal stability in Streptomyces sp.: 30-40 °C (the enzyme retains 90% of activity at 30°C and 40°C after 1 h incubation) [De Azeredo 2004]
Storage in Streptomyces sp.: -20°C, crude enzyme preparation, 2 months, 25% loss of activity [De Azeredo 2004]; 4°C, crude enzyme preparation, 2 months, 25% loss of activity [De Azeredo 2004]
Application in Streptomyces sp.: degradation (enzymatic and microbiological hydrolysis at the industrial level) [De Azeredo 2004]
Names used in Streptomyces sp.: thermophilic protease [De Azeredo 2004]

Protein in Streptomyces sp. C5: studied in [Butler 1998, Lampel 1992]
Substrates and products in Streptomyces sp. C5: milk protein + H2O -> ? [Butler 1998]; no hydrolysis of succinyl-Ala-Ala-Pro-Phe-p-nitroanilide, benzoyl-Arg-p-nitroanilide, N-benzyloxycarbonyl-Gly-Gly-Leu-p-nitroanilide [Butler 1998]
Metals and ions in Streptomyces sp. C5: Zn2+ (20 mM Zn2+ optimal for activity) [Butler 1998]
Inhibitors (-) in Streptomyces sp. C5: 1,10-phenanthroline [Butler 1998]; diisopropyl fluorophosphate [Butler 1998]; DTT [Butler 1998]; HgCl2 [Butler 1998]; iodoacetamide [Butler 1998]
Localisation in Streptomyces sp. C5: extracellular [Lampel 1992]
Molecular weight in Streptomyces sp. C5: 15000-16000 Da (gel filtration) [Butler 1998]
pH optimum in Streptomyces sp. C5: 7 [Butler 1998]
Temperature optimum in Streptomyces sp. C5: 55 °C [Butler 1998]

Protein in Streptomyces malaysiensis: studied in [Nascimento 2005]
Substrates and products in Streptomyces malaysiensis: Gelatin + H2O -> ? [Nascimento 2005]
Molecular weight in Streptomyces malaysiensis: 35000 Da (SDS-PAGE) [Nascimento 2005]
pH optimum in Streptomyces malaysiensis: 7 [Nascimento 2005]
pH range in Streptomyces malaysiensis: 3-10 [Nascimento 2005]
Temperature optimum in Streptomyces malaysiensis: 37 °C [Nascimento 2005]
Thermal stability in Streptomyces malaysiensis: 60 °C (stable at 60°C for 120 min) [Nascimento 2005]
Names used in Streptomyces malaysiensis: extracellular proteinase [Nascimento 2005]

Protein in Streptomyces septatus TH-2: studied in [Hatanaka 2005]
Substrates and products in Streptomyces septatus TH-2: N-[2-(N-methylamino)benzoyl]-2,3-diaminopropionic acid-Gly-Ala-Asp-Phe-Ala-Phe-Pro-Lys(2,4-dinitrophenyl)-D-Arg-D-Arg + H2O -> ? [Hatanaka 2005]; N-[2-(N-methylamino)benzoyl]-2,3-diaminopropionic acid-Gly-Ala-Ile-Phe-Ala-Phe-Pro-Lys(2,4-dinitrophenyl)-D-Arg-D-Arg + H2O -> ? [Hatanaka 2005]; N-[2-(N-methylamino)benzoyl]-2,3-diaminopropionic acid-Gly-Ala-Lys-Phe-Ala-Phe-Pro-Lys(2,4-dinitrophenyl)-D-Arg-D-Arg + H2O -> ? [Hatanaka 2005]; N-[2-(N-methylamino)benzoyl]-2,3-diaminopropionic acid-Gly-Ala-Pro-Phe-Ala-Phe-Pro-Lys(2,4-dinitrophenyl)-D-Arg-D-Arg + H2O -> ? [Hatanaka 2005]; N-[2-(N-methylamino)benzoyl]-2,3-diaminopropionic acid-Gly-Ala-Tyr-Phe-Ala-Phe-Pro-Lys(2,4-dinitrophenyl)-D-Arg-D-Arg + H2O -> ? [Hatanaka 2005]

Protein in Streptomyces rimosus K-OK-02: studied in [Vitale 2006]
Substrates and products in Streptomyces rimosus K-OK-02: Azocoll + H2O -> ? [Vitale 2006]; Bovine serum albumin + H2O -> ? [Vitale 2006]; casein + H2O -> ? [Vitale 2006]; Glucagon + H2O -> ? [Vitale 2006]; Insulin B-chain + H2O -> ? [Vitale 2006]

Protein in Streptomyces lividans: studied in [Butler 1998, Butler 1992, Lichenstein 1992]
Substrates and products in Streptomyces lividans: azocasein + H2O -> ? [Butler 1998]
Molecular weight in Streptomyces lividans: 20000-23000 Da (SDS-PAGE) [Butler 1998]

Protein in Streptomyces malaysiensis AMT-3: studied in [Nascimento 2005]
Substrates and products in Streptomyces malaysiensis AMT-3: Gelatin + H2O -> ? [Nascimento 2005]

Protein in Streptomyces sp. 594: studied in [De Azeredo 2004]
Substrates and products in Streptomyces sp. 594: azocasein + H2O -> ? [De Azeredo 2004]

Protein in Streptomyces coelicolor: studied in [Butler 1998]

References:
[Kurisu 1997a] Kurisu, G.; Sugimoto, A.; Harada, S.; Takagi, M.; Imanaka, T.; Kai, Y. Characterization of a small metalloprotease from Streptomyces caespitosus with high specificity to aromatic residues (1997), J. Ferment. Bioeng., 83, 590-592.
[Butler 1998] Butler, M.J. Snapalysin (1998), Handbook of proteolytic enzymes (Barrett, A. J. , Rawlings, N. D. , Woessner, J. F. , eds. ) Academic Press, , 1134-1135.
[Kurisu 2000] Kurisu, G.; Kai, Y.; Harada, S. Structure of the zinc-binding site in the crystal structure of a zinc endoprotease from Streptomyces caespitosus at 1 A resolution (2000), J. Inorg. Biochem., 82, 225-228.
[Kurisu 1997b] Kurisu, G.; Kinoshita, T.; Sugimoto, A.; Nagara, A.; Kai, Y.; Kasai, N.; Harada, S. Structure of the zinc endoprotease from Streptomyces caespitosus (1997), J. Biochem., 121, 304-308.
[Lampel 1992] Lampel, J.S.; Aphale, J.S.; Lampel, K.A.; Strohl, W.R. Cloning and sequencing of a gene encoding a novel extracellular neutral proteinase from Streptomyces sp. strain C5 and expression of the gene in Streptomyces lividans 1326 (1992), J. Bacteriol., 174, 2797-2808.
[Butler 1992] Butler, M.J.; Davey, C.C.; Krygsman, P.; Walczyk, E.; Malek, L.T. Cloning of the genetic loci involved in endoprotease activity in Streptomyces lividans 66: a novel neutral protease with an adjacent putative regulatory gene (1992), Can. J. Microbiol., 38, 912-920.
[Lichenstein 1992] Lichenstein, H.S.; Busse, L.A.; Smith, G.A.; Nahri, L.O.; McGinley, M.O.; Rhode, M.F.; Katzowitz, J.L.; Sukowski, M.M. Cloning and characterization of a gene encoding extracellular metalloprotease from Streptomyces lividans (1992), Gene, 111, 125-130.
[Harada 1991] Harada, S.; Kitadokoro, K.; Kinoshita, T.; Kai, Y.; Kasai, N. Crystallization and main-chain structure of neutral protease from Streptomyces caespitosus (1991), J. Biochem., 110, 46-49.
[Hatanaka 2005] Hatanaka, T.; Yoshiko Uesugi, J.A.; Iwabuchi, M. Purification, characterization cloning, and sequencing of metalloendopeptidase from Streptomyces septatus TH-2 (2005), Arch. Biochem. Biophys., 434, 289-298.
[Nascimento 2005] Nascimento, R.P.; dAvila-Levy, C.M.; Souza, R.F.; Branquinha, M.H.; Bon, E.P.; Pereira-Junior, N.; Coelho, R.R. Production and partial characterization of extracellular proteinases from Streptomyces malaysiensis, isolated from a Brazilian cerrado soil (2005), Arch. Microbiol., 184, 194-198.
[Vitale 2006] Vitale, L.; Vukelic, B.; Krizaj, I. Extracellular metalloendopeptidase of Streptomyces rimosus (2006), Arch. Microbiol., 185, 183-191.
[De Azeredo 2004] De Azeredo, L.A.; Freire, D.M.; Soares, R.M.; Leite, S.G.; Coelho, R.R. Production and partial characterization of thermophilic proteases from Streptomyces sp. isolated from Brazilian cerrado soil (2004), Enzyme Microb. Technol., 34, 354-358.